One lipid class (a kind of Ganglioside GA2), from SwissLipids.
SMILES: O[C@H]1[C@H]([C@H](O[C@H]([C@@H]1O)O[C@@H]2[C@H](O[C@@H](OC[C@@H]([C@@H]([C@@H](CCCCCCCCCCCCCC)O)O)NC(=O)*)[C@@H]([C@H]2O)O)CO)CO)O[C@H]3[C@@H]([C@H]([C@@H](O)[C@H](O3)CO)O)NC(C)=O

Together, these records describe Ganglioside GA2(t18:0).